EC 1.1.3.42: prosolanapyrone-II oxidase (BRENDA)
Reaction: prosolanapyrone II + O2 = prosolanapyrone III + H2O2
Class: Oxidoreductases > Acting on the CH-OH group of donors > With oxygen as acceptor
Synonyms: Sol5, solanapyrone synthase, SPS

Protein:
- Alternaria solani [Katayama 1998, Katayama 2008]
- A0A097PUG9; Ascochyta rabiei [Kim 2015]
- sol5 (D7UQ40); Alternaria solani, Alternaria solani 548 [Kasahara 2010, Fujii 2010, Kim 2015]

Natural substrates and products:
- prosolanapyrone II + O2 -> prosolanapyrone III + H2O2; Alternaria solani, Ascochyta rabiei [Kim 2015]
- prosolanapyrone II + O2 -> prosolanapyrone III + H2O2 (the enzyme is involved in solanapyrone biosynthesis); Alternaria solani, Alternaria solani 548 [Fujii 2010]

Substrates and products:
- prosolanapyrone II + O2 -> prosolanapyrone III + H2O2 (the bifunctional enzyme catalyses the oxidation of prosolanapyrone II and the subsequent cycloaddition of the product prosolanapyrone III to (-)-solanapyrone A; product: in an enzyme-catalyzed DielsAlder reaction the product prosolanapyrone III is isomerized to solanapyrone A (exo Diels-Alder cyclization, [4+2] cycloaddition). Solanapyrone D (endo Diels-Alder cyclization) is formed by a nonenzymatic Diels-Alder cyclization of prosolanopyrone III in polar solvents. The enzyme coverts prosolanapyrone II into solanapyrone A, solanapyrone D and prosolanapyrone III in the ratio 7:1:1); Alternaria solani, Alternaria solani 548 [Fujii 2010]
- prosolanapyrone II + O2 <=> prosolanapyrone III + H2O2; Alternaria solani [Katayama 1998]

Cofactors:
- the activity of solanapyrone synthase is not affected by NAD+, NADP+, FMN, and FAD+; Alternaria solani [Katayama 1998]
- flavin (dependent on); Alternaria solani [Kasahara 2010]
- flavin (flavin-dependent oxidase, the enzyme possesses a flavin-binding domain); Alternaria solani [Fujii 2010]

Metals and ions:
- the activity of solanapyrone synthase is not affected by divalent cations; Alternaria solani [Katayama 1998]

KM:
- 0.016 mM for prosolanapyrone II (in 50 mM potassium phosphate buffer, pH 7.0, at 30°C); Alternaria solani [Katayama 1998]

Specific activity:
- 0.00084 µmol/min/mg (crude extract, in 50 mM potassium phosphate buffer, pH 7.0, at 30°C); Alternaria solani [Katayama 1998]
- 0.00104 µmol/min/mg (crude extract, pH 7.0, 30°C); Alternaria solani [Katayama 2008]
- 0.0206 µmol/min/mg (after 25fold purification, in 50 mM potassium phosphate buffer, pH 7.0, at 30°C); Alternaria solani [Katayama 1998]
- 1.69 µmol/min/mg (after 1630 fold purification, pH 7.0, 30°C); Alternaria solani [Katayama 2008]

Subunits:
- x * 41000, truncated solanapyrone synthase, SDS-PAGE; Alternaria solani [Katayama 2008]

Molecular weight:
- 41000 Da (x * 41000, truncated solanapyrone synthase, SDS-PAGE); Alternaria solani [Katayama 2008]
- 46000-62000 Da (native enzyme, gel filtration); Alternaria solani [Katayama 1998]
- 53000 Da (gel filtration); Alternaria solani [Katayama 2008]

pH optimum:
- 5.5 (in sodium acetate buffer); Alternaria solani [Katayama 1998]
- 7 (assay at); Alternaria solani [Fujii 2010]
- 7 (in potassium phosphate buffer); Alternaria solani [Katayama 1998]
- 7.5 (in Tris buffer); Alternaria solani [Katayama 1998]

Temperature optimum:
- 30 °C (assay at); Alternaria solani [Fujii 2010]

pH stability:
- 3.7 (irreversible inactivation is observed below pH 3.7); Alternaria solani [Katayama 1998]

Stability:
- solanapyrone synthase activity is rather unstable in both crude and partially purified states. It loses 55% of its activity after 36 h at 4°C but the addition of 30% glycerol markedly improves stability, the preparation retains 55% activity for 9 days at 4°C. Other additives such as EDTA, thiol reagents and reducing agents are not effective; Alternaria solani [Katayama 1998]

Storage:
- -84°C, purified enzyme in 50 mM potassium phosphate buffer pH 7.0 in the presence of 30% (v/v) glycerol, 5 months, 14% loss of activity; Alternaria solani [Katayama 2008]
- 4°C, crude and partially purified states in the presence of 30% glycerol, 9 days, 45% loss of activity; Alternaria solani [Katayama 1998]
- 4°C, crude and partially purified states, 36 h, 55% loss of activity; Alternaria solani [Katayama 1998]

Cloning:
- expression in Aspergillus oryzae under the starch inducible alpha-amylase promoter, expression in Pichia pastoris; Alternaria solani [Fujii 2010]

Purification:
- ammonium sulfate precipitation, DEAE-Sepharose column chromatography, preparative isoelectric focusing, and phenyl-Sepharose column chromatography; Alternaria solani [Katayama 2008]
- partial purification by ammonium sulfate precipitation and DEAE-Sepharose column chromatography; Alternaria solani [Katayama 1998]
- phenyl Sepharose column chromatography, Mono Q column chromatography, DEAE-cellulose column chromatography, and Superdex 200 gel filtration; Alternaria solani [Kasahara 2010]

Names used:
- Sol5; Alternaria solani, Ascochyta rabiei [Kasahara 2010, Fujii 2010, Kim 2015]
- solanapyrone synthase; Alternaria solani, Ascochyta rabiei [Katayama 1998, Katayama 2008, Kasahara 2010, Kim 2015]
- solanapyrone synthase (bifunctional enzyme: prosolanapyrone II oxidase/prosolanapyrone III cycloisomerase); Alternaria solani [Fujii 2010]
- SPS; Alternaria solani [Katayama 1998, Katayama 2008, Kasahara 2010, Fujii 2010]

References:
[Katayama 1998] Katayama, K.; Kobayashi, T.; Oikawa, H.; Honma, M.; Ichihara, A. Enzymatic activity and partial purification of solanapyrone synthase: First enzyme catalyzing Diels-Alder reaction (1998), Biochim. Biophys. Acta, 1384, 387-395.
[Katayama 2008] Katayama, K.; Kobayashi, T.; Chijimatsu, M.; Ichihara, A.; Oikawa, H. Purification and N-terminal amino acid sequence of solanapyrone synthase, a natural Diels-Alderase from Alternaria solani (2008), Biosci. Biotechnol. Biochem., 72, 604-607.
[Kasahara 2010] Kasahara, K.; Miyamoto, T.; Fujimoto, T.; Oguri, H.; Tokiwano, T.; Oikawa, H.; Ebizuka, Y.; Fujii, I. Solanapyrone synthase, a possible Diels-Alderase and iterative type I polyketide synthase encoded in a biosynthetic gene cluster from Alternaria solani (2010), ChemBioChem, 11, 1245-1252.
[Fujii 2010] Fujii, I. Functional analysis of fungal polyketide biosynthesis genes (2010), J. Antibiot., 63, 207-218.
[Kim 2015] Kim, W.; Park, C.M.; Park, J.J.; Akamatsu, H.O.; Peever, T.L.; Xian, M.; Gang, D.R.; Vandemark, G.; Chen, W. Functional analyses of the Diels-alderase gene sol5 of Ascochyta rabiei and Alternaria solani indicate that the solanapyrone phytotoxins are not required for pathogenicity (2015), Mol. Plant Microbe Interact., 28, 482-496.